# rno-miR-152-3p

Organism: Rattus norvegicus
Source: miRTarBase
Content: experimentally tested microRNA to target interactions; genes are those of the organism named

Repressed targets with strong evidence (1):
- Atg12 (autophagy related 12): Luciferase reporter assay; PMID 28350318
